ARL6: pathway-derived functional interactions
Reactome functional interaction network. Organism: Homo sapiens.

ARL6 is functionally linked, without direction, to [same complex, shared input] SSTR3.
ARL6 is inhibited by (-) [inhibition, same complex, shared input] BBIP1, BBS1, BBS2, BBS4, BBS5, BBS7, BBS9, TTC8.
ARL6 is inhibited by (-) [inhibition] LZTFL1.